A glycan

[Properties]
  Mass: 1055
  Composition: (Gal)2 (GlcNAc)2 (LFuc)1 (S)2

This glycan is (Gal)2 (GlcNAc)2 (LFuc)1 (S)2.
KEGG glycan G01950
